Relations of Homo sapiens SNORA27 in Comparative Toxicogenomics Database, through Pathway Commons

SNORA27 is affected by benzo[a]pyrene [PMID 27901495]; bisphenol A [PMID 30903817]; doxorubicin [PMID 29803840]; sodium arsenite [PMID 29301061]; sunitinib [PMID 31533062]; versicolorin A [PMID 32106047].